# hsa-miR-579-5p

Organism: Homo sapiens
Source: miRTarBase
Content: experimentally tested microRNA to target interactions; genes are those of the organism named

Weak evidence from PAR-CLIP, PMID 22012620 (1):
RNF222

Weak evidence from PAR-CLIP, PMID 26701625 (1):
CDCP1
